Organism: Homo sapiens

Ligands in cell-cell communication lists:
ADAM10 (Disintegrin and metalloproteinase domain-containing protein 10): listed by CellTalkDB, Cellinker (via LIANA), LIANA consensus, NicheNet v2; PMID 28428248

Receptor: TSPAN5
Protein name: Tetraspanin-5